Biotin biosynthesis in Mycobacterium tuberculosis (strain F11)

Class: Cofactor biosynthesis

Member: 8-amino-7-oxononanoate synthase, gene TBFG_11601, UniProt A5WMQ5, EC 2.3.1.47
  6-carboxyhexanoyl-[ACP] + L-alanine + H(+) = (8S)-8-amino-7-oxononanoate + holo-[ACP] + CO2 [RHEA:42288]
  Cofactors: pyridoxal 5'-phosphate

Sub-pathway: biotin from 7,8-diaminononanoate
Step 2 of 2: Biotin synthase, gene bioB (TBFG_11606), UniProt A5WMR0, EC 2.8.1.6
  (4R,5S)-dethiobiotin + (sulfur carrier)-SH + 2 reduced [2Fe-2S]-[ferredoxin] + 2 S-adenosyl-L-methionine = (sulfur carrier)-H + biotin + 2 5'-deoxyadenosine + 2 L-methionine + 2 oxidized [2Fe-2S]-[ferredoxin] [RHEA:22060]
  Cofactors: [4Fe-4S] cluster, [2Fe-2S] cluster
  Function: Catalyzes the conversion of dethiobiotin (DTB) to biotin by the insertion of a sulfur atom into dethiobiotin via a radical-based mechanism.
  Evidence for the pathway: by sequence model
